NAD+---protein-arginine ADP-ribosyltransferase (EC 2.4.2.31): catalytic mechanism

Mono-ADP-ribosylation is a post-translational modification of proteins in which the ADP-ribose moiety of NAD is transferred to proteins. This process is responsible for the toxicity of some bacterial toxins (e.g., cholera and pertussis toxins). Arginine residues in proteins act as acceptors. Free arginine, agmatine [(4-aminobutyl)guanidine], arginine methyl ester and guanidine can also be active. The enzyme from some, but not all, species can also use NADP+ as acceptor (giving rise to Nomega-[(2'-phospho-ADP)-D-ribosyl]-protein-L-arginine as the product), but more slowly.
Reference protein: T-cell ecto-ADP-ribosyltransferase 2, Art2b (P20974) of Rattus norvegicus (Rat)
Reaction: L-argininium residue (CHEBI:29965) + NAD(1-) (CHEBI:57540) => hydron (CHEBI:15378) + nicotinamide (CHEBI:17154) + N(omega)-alpha-(ADP-D-ribosyl)-L-arginine(1-) residue (CHEBI:83960)

Mechanism proposal 1 (rating 3 of 3): The enzyme catalyses the transfer of the ADP-ribosyl moiety of NAD+ onto a nucleophile, which can be a water molecule (NAD+ hydrolysis) or any other nucleophilic group. The nucleophile may release a proton to be picked up by a base. Nicotinamide is an excellent leaving group whereas NADH is not a substrate.
Step 1. 
References: Substrate Binding and Catalysis of Ecto-ADP-ribosyltransferase 2.2 from Rat† (PMID:12939142); Structure of the ecto-ADP-ribosyl transferase ART2.2 from rat. (PMID:12270706); A family of killer toxins. Exploring the mechanism of ADP-ribosylating toxins. (PMID:16956368)

Catalytic residues:
- Ser167 (Ser147 in PDB 1og1 chain A, CATH 3.90.176.10): electrostatic stabiliser
- Glu179 (Glu159 in PDB 1og1 chain A, CATH 3.90.176.10): proton shuttle (general acid/base)
- Arg204 (Arg184 in PDB 1og1 chain A, CATH 3.90.176.10): covalent catalysis, proton shuttle (general acid/base)
- Glu209 (Glu189 in PDB 1og1 chain A, CATH 3.90.176.10): electrostatic stabiliser
